A lipid-related gene of Rattus norvegicus (LIPID MAPS Proteome Database).

Similarity: Belongs to the cytochrome P450 family
KEGG pathways: Primary bile acid biosynthesis
Reactome pathways: Bile acid and bile salt metabolism; Biological oxidations; Cytochrome P450 - arranged by substrate type; Endogenous sterols; Metabolism; Metabolism of lipids and lipoproteins; Phase 1 - Functionalization of compounds; Synthesis of bile acids and bile salts; Synthesis of bile acids and bile salts via 24-hydroxycholesterol
GO function: cholesterol 24-hydroxylase activity (IEA); heme binding (IEA); iron ion binding (IEA)
GO process: cholesterol catabolic process (IEA); xenobiotic metabolic process (IEA)
Domains: Cytochrome P450; Cytochrome P450, E-class, group I; Cytochrome P450, conserved site

The entry described above is Cyp46a1, cytochrome P450, family 46, subfamily a, polypeptide 1 (Rattus norvegicus).